PTPN7 (Homo sapiens): relations recorded in PhosphoSitePlus

PTPN7 has its phosphorylation controlled by MAPK1 [PMID 10206983, 10559944, 16226275, 16441242, 18088087, 23186163 and 3 more]; MAPK14 [PMID 10206983, 10559944, 16226275, 16441242, 18088087, 23186163 and 3 more]; PRKACA [PMID 10559944, 14613483, 16479000, 18088087, 19690332, 20166139 and 11 more]; PRKCQ [PMID 10559944, 14613483, 16479000, 18088087, 19690332, 20166139 and 11 more].